CPD-19483 (cpd36623) in ModelSEED biochemistry

formula C6H8O5RS, charge -2; SMILES CS*CC(C(=O)[O-])C(O)C(=O)[O-]

Synonyms: a 3-[(omega-methylsulfanyl)alkyl]malate; a 3-[(omega-methylthio)alkyl]malate; a 3-[(omega-methylthio)alkyl]malic acid

MetaCyc CPD-19483

Formed in:
- H2O + CPD-19484 <=> H+ + CPD-19483 (rxn41275)
- CPD-19482 <=> CPD-19483 (rxn43091, EC 4.2.1.170)